Procr (MGI:MGI:104596)
GO-CAM causal activity model. Organism: Mus musculus.

Annotated activities:
- Procr acts causally upstream of or within negative regulation of coagulation [author statement supported by traceable reference: PMID 10235444]
- Procr has protein binding [sequence similarity: PMID 7890676]
Other statements:
- Procr (located in centrosome) [direct assay: PMID 8449997]